MNXR205856: reaction in the MetaNetX namespace

Reaction: Isocholate [side 1] + H(+) [side 2] + ADP [side 2] + phosphate [side 2] = Isocholate [side 2] + ATP [side 2] + H2O [side 2]
Mass and charge balanced. Transport between compartments.
Compounds:
- Isocholate (MNXM1560633; vmhM:isochol), C24H40O4, charge 0, SMILES C[C@H](CCC(=O)O)[C@H]1CC[C@H]2C3[C@H](O)C[C@@H]4C[C@@H](O)CCC4(C)[C@H]3CCC12C
- H(+) (MNXM1; mnx:PROTON), H, charge 1, SMILES [H+]
- ADP (MNXM40333; chebi:456216), C10H12N5O10P2, charge -3, SMILES NC1=NC=NC2=C1N=CN2[C@@H]1O[C@H](COP(=O)([O-])OP(=O)([O-])[O-])[C@@H](O)[C@H]1O
- phosphate (MNXM9; chebi:43474), HO4P, charge -2, SMILES [H]OP(=O)([O-])[O-]
- ATP (MNXM3; chebi:30616), C10H12N5O13P3, charge -4, SMILES NC1=NC=NC2=C1N=CN2[C@@H]1O[C@H](COP(=O)([O-])OP(=O)([O-])OP(=O)([O-])[O-])[C@@H](O)[C@H]1O
- H2O (WATER; mnx:WATER), H2O, charge 0, SMILES [H]O[H]

The same reaction in each source database:
- VMH ISOCHOLabc: Water [cytosol] + ATP [cytosol] + Isocholate [cytosol] => h [cytosol] + ADP [cytosol] + hydrogenphosphate [cytosol] + Isocholate [extracellular]
